A mathematical model (Neurospora crassa)

Compartments: Cytoplasm (size 1) GO:0005737; Nucleus (size 1) GO:0005634

Species
- M: in Nucleus; initial 0.1; UniProt P19970 frq; CHEBI:33699; KEGG C02100
- FC: in Cytoplasm; initial 0.1; UniProt P19970 frq
- FN: in Nucleus; initial 0.1; UniProt P19970 frq

Rules and equations
- d(M)/dt = vs * KI^n / (KI^n + FN^n) - vm * M / (Km + M)
- d(FC)/dt = ks * M + k2 * FN - (vd * FC / (Kd + FC) + k1 * FC)
- d(FN)/dt = k1 * FC - k2 * FN
- Ft = FC + FN

Parameters
vs = 1.6; vm = 0.505; Km = 0.5; KI = 1; n = 4; ks = 0.5; vd = 1.4; Kd = 0.13; k1 = 0.5; k2 = 0.6

This is Leloup1999_CircadianRhythms_Neurospora (BioModels BIOMD0000000299).

Organism: Neurospora crassa
Publication: PMID 10643740
Annotated as: GO:0042752

This a model from the article:
Limit cycle models for circadian rhythms based on transcriptional regulation in Drosophila and Neurospora.
Leloup JC, Gonze D, Goldbeter A. J Biol Rhythms. 1999 Dec;14(6):433-48. 10643740 ,
Abstract:
We examine theoretical models for circadian oscillations based on transcriptional regulation in Drosophila and Neurospora. For Drosophila, the molecular model is based on the negative feedback exerted on the expression of the per and tim genes by the complex formed between the PER and TIM proteins. For Neurospora, similarly, the model relies on the feedback exerted on the expression of the frq gene by its protein product FRQ. In both models, sustained rhythmic variations in protein and mRNA levels occur in continuous darkness, in the form of limit cycle oscillations. The effect of light on circadian rhythms is taken into account in the models by considering that it triggers degradation of the TIM protein in Drosophila, and frq transcription in Neurospora. When incorporating the control exerted by light at the molecular level, we show that the models can account for the entrainment of circadian rhythms by light-dark cycles and for the damping of the oscillations in constant light, though such damping occurs more readily in the Drosophila model. The models account for the phase shifts induced by light pulses and allow the construction of phase response curves. These compare well with experimental results obtained in Drosophila. The model for Drosophila shows that when applied at the appropriate phase, light pulses of appropriate duration and magnitude can permanently or transiently suppress circadian rhythmicity. We investigate the effects of the magnitude of light-induced changes on oscillatory behavior. Finally, we discuss the common and distinctive features of circadian oscillations in the two organisms.
This particular version of the model has been translated from equations 4a-4c (Neurospora).
This model was taken from the CellML repository and automatically converted to SBML.
The original model was: Leloup JC, Gonze D, Goldbeter A. (1999) - version02
The original CellML model was created by:
Lloyd, Catherine, May
The University of Auckland
The Bioengineering Institute